Isoxsuprine
Canis lupus familiaris, Comparative Toxicogenomics Database, MeSH D007556

Effects on cell and tissue processes:
- Isoxsuprine results in increased vasodilation, in Blood Vessels (PMID 1037267)
